Curated chemical-gene interactions, Comparative Toxicogenomics Database
Organism: Sus scrofa

Effects on cell and tissue processes:
- the compound inhibits the reaction [Epinephrine results in increased positive regulation of CREB transcription factor activity], in Kidney, Cell Line, Tumor (PMID 17680988)

Compound: 2-methoxyidazoxan (MeSH C058525)
